Characterised fungal biosynthetic genes: brassicicene C (FunBGCs)

Organism: Alternaria brassicicola ATCC 96836

Genes, in cluster order
- orf3 (BAJ15868.1): short-chain dehydrogenase/reductase Orf3